Gene cluster studied by experiment.
Organism: Escherichia coli
Genome: AB812036, 1-20537
Loci: galF-wzx-irf2-tld-orf4-wzy-orf6-orf7-gmd-fcl-gmm-manC-wfgS-manB-gnd
Evidence: NMR, sugar utilization assay
PMID: 27083849

Genes in order:

wcaM, 1-898 (+)
galF, 1062-1967 (+)
wzx, 2379-3773 (+)
wzx, 3767-4384 (+)
wzx, 4386-5306 (+)
wzx, 5300-6439 (+)
wzy, 6441-7592 (+): CAZyme, GT4
wzy, 7573-8715 (+)
wzy, 8712-9983 (+)
gmd, 9973-11097 (+)
fcl, 11101-12066 (+)
gmm, 12069-12530 (+): signal transduction protein, NUDIX
manC, 12536-13942 (+): CAZyme, GT2_Glycos_transf_2 + GT2
manC, 13942-14688 (+)
manB, 14694-16118 (+)
gnd, 16315-17721 (+)
ugd, 17968-19134 (+)
wzz, 19224-20258 (+)
hisI, 20355-20537 (-)

Name of this entry: O-antigen biosynthesis locus of Escherichia coli (PUL0181).